C1b-C2a:C8y-*:C1c-C2c; C1c-C2c:*-*:C1b+C6a+N1a-C2a+C6a+N1a
KEGG reaction class RC01037 (atom-type changes at the reaction centre, the different atoms and the matched atoms)

Substrate-product pairs
* L-Tryptophan / Dehydroalanine
* L-Tyrosine / Dehydroalanine
* 3,5-Diiodo-L-tyrosine / Dehydroalanine
* Dehydroalanine / 3-Iodo-L-tyrosine

Reactions
* 2 3,5-Diiodo-L-tyrosine + Hydrogen peroxide <=> Thyroxine + Dehydroalanine + 2 H2O (R03208)
* 3-Iodo-L-tyrosine + 3,5-Diiodo-L-tyrosine + Hydrogen peroxide <=> Triiodothyronine + Dehydroalanine + 2 H2O (R03953)
* L-Tryptophan <=> Indole + Dehydroalanine (R12758)
* L-Tyrosine <=> Phenol + Dehydroalanine (R12759)

Orthologs
* thyroid peroxidase [EC:1.11.1.8] (K00431)
